Reactions with no subsystem in Clostridium ljungdahlii DSM 13528
Subsystem of iHN637, a genome-scale metabolic model of Clostridium ljungdahlii DSM 13528. It holds 57 reactions and 59 genes.

- H2O + O-Phospho-4-hydroxy-L-threonine => 4-Hydroxy-L-threonine + Phosphate in the cytosol. 4-Hydroxy-L-threonine synthase (EC 4.2.3.1), encoded by CLJU_RS19875 or CLJU_RS16355.
- Adenosine + H2O + H+ => Inosine + Ammonium in the cytosol. Adenosine deaminase (EC 3.5.4.4), encoded by CLJU_RS13960.
- Inosine + Phosphate <=> Hypoxanthine + Alpha-D-Ribose 1-phosphate in the cytosol. Purine-nucleoside phosphorylase (Inosine) (EC 2.4.2.15, 2.4.2.1), encoded by CLJU_RS10190.
- Deoxyinosine + Phosphate <=> 2-Deoxy-D-ribose 1-phosphate + Hypoxanthine in the cytosol. Purine-nucleoside phosphorylase (Deoxyinosine) (EC 2.4.2.1, 2.4.2.4), encoded by CLJU_RS10190.
- 2-Deoxy-D-ribose 1-phosphate <=> 2-Deoxy-D-ribose 5-phosphate in the cytosol. Phosphopentomutase 2 (deoxyribose) (EC 5.4.2.7), encoded by CLJU_RS08920.
- Deoxyadenosine + Phosphate <=> 2-Deoxy-D-ribose 1-phosphate + Adenine in the cytosol. Purine-nucleoside phosphorylase (Deoxyadenosine) (EC 2.4.2.1), encoded by CLJU_RS10190.
- Deoxyguanosine + Phosphate <=> 2-Deoxy-D-ribose 1-phosphate + Guanine in the cytosol. Purine-nucleoside phosphorylase (Deoxyguanosine) (EC 2.4.2.1, 2.4.2.4), encoded by CLJU_RS10190.
- Guanosine + Phosphate <=> Guanine + Alpha-D-Ribose 1-phosphate in the cytosol. Purine-nucleoside phosphorylase (Guanosine) (EC 2.4.2.15, 2.4.2.1), encoded by CLJU_RS10190.
- Phosphate + N Ribosylnicotinamide <=> H+ + Nicotinamide + Alpha-D-Ribose 1-phosphate in the cytosol. Purine nucleoside phosphorylase (EC 2.4.2.1), encoded by CLJU_RS10190.
- Phosphate + Xanthosine <=> Alpha-D-Ribose 1-phosphate + Xanthine in the cytosol. Purine-nucleoside phosphorylase (Xanthosine) (EC 2.4.2.1, 2.4.2.-), encoded by CLJU_RS10190.
- 5-Phospho-alpha-D-ribose 1-diphosphate + Xanthine => Diphosphate + Xanthosine 5'-phosphate in the cytosol. Xanthine phosphoribosyltransferase (EC 2.4.2.8, 2.4.2.22), encoded by CLJU_RS07410.
- (S)-2-Acetolactate + H+ => R Acetoin + CO2 in the cytosol. Acetolactate decarboxylase (EC 4.1.1.5), encoded by CLJU_RS04120.
- R R 2 3 Butanediol + Nicotinamide adenine dinucleotide <=> R Acetoin + H+ + Nicotinamide adenine dinucleotide - reduced in the cytosol. R R  butanediol dehydrogenase (EC 1.1.1.4), encoded by CLJU_RS11425.
- Carbon monoxide [cytosol] <=> Carbon monoxide [extracellular space]. CO transporter via diffusion, no gene assigned.
- Butanol + Nicotinamide adenine dinucleotide phosphate => Butanal + H+ + Nicotinamide adenine dinucleotide phosphate - reduced in the cytosol. Alcohol dehydrogenase (butanol) NADP depnedent (EC 1.1.1.21, 1.1.1.2, 1.1.1.-, 1.1.1.188, 1.1.1.1), encoded by CLJU_RS12255 or CLJU_RS19680.
- L-Arabinose + H+ + Nicotinamide adenine dinucleotide phosphate - reduced => L Arabinitol + Nicotinamide adenine dinucleotide phosphate in the cytosol. Arabinose reductase (EC 1.1.1.21, 1.1.1.2), encoded by CLJU_RS08755.
- Cytidine + H2O + H+ => Ammonium + Uridine in the cytosol. Cytidine deaminase (EC 3.5.4.5), encoded by CLJU_RS08905.
- Deoxycytidine + H2O + H+ => Deoxyuridine + Ammonium in the cytosol. Deoxycytidine deaminase (EC 3.5.4.5), encoded by CLJU_RS08905.
- ATP + CMP <=> ADP + CDP in the cytosol. Cytidylate kinase (CMP) (EC 2.7.4.25, 2.7.4.14), encoded by CLJU_RS10470.
- CDP + Reduced thioredoxin => DCDP + H2O + Oxidized thioredoxin in the cytosol. Ribonucleoside-diphosphate reductase (CDP) (EC 1.17.4.1), encoded by CLJU_RS03365.
- ATP + DCMP <=> ADP + DCDP in the cytosol. Cytidylate kinase (dCMP) (EC 2.7.4.13, 2.7.4.14, 2.7.4.25), encoded by CLJU_RS10470.
- Sn-Glycero-3-phosphocholine + H2O => Choline + Glycerol 3-phosphate + H+ in the cytosol. Glycerophosphodiester phosphodiesterase (Glycerophosphocholine) (EC 3.1.4.46, 3.1.4.2), encoded by CLJU_c21800.
- Sn-Glycero-3-phosphoethanolamine + H2O => Ethanolamine + Glycerol 3-phosphate + H+ in the cytosol. Glycerophosphodiester phosphodiesterase (Glycerophosphoethanolamine) (EC 3.1.4.46, 3.1.4.2), encoded by CLJU_c21800.
- Glycerophosphoglycerol + H2O => Glycerol 3-phosphate + Glycerol + H+ in the cytosol. Glycerophosphodiester phosphodiesterase (Glycerophosphoglycerol) (EC 3.1.4.46), encoded by CLJU_c21800.
- ATP + Coenzyme A + Tetradecanoate (n-C14:0) <=> AMP + Diphosphate + Tetradecanoyl-CoA (n-C14:0CoA) in the cytosol. Fatty acid  CoA ligase  tetradecanoate, encoded by CLJU_RS19395.
- Sedoheptulose 1,7-bisphosphate <=> Dihydroxyacetone phosphate + D-Erythrose 4-phosphate in the cytosol. Sedoheptulose 1,7-bisphosphate D-glyceraldehyde-3-phosphate-lyase (EC 4.1.2.13), encoded by CLJU_RS00320.
- Dihydroxyacetone phosphate => Methylglyoxal + Phosphate in the cytosol. Methylglyoxal synthase (EC 4.2.3.3), encoded by CLJU_RS03595.
- GTP + 3 H2O => 2 5 Diamino 6 hydroxy 4 5 phosphoribosylamino pyrimidine + Formate + 2 H+ + Diphosphate in the cytosol. GTP cyclohydrolase II, encoded by CLJU_RS10830.
- Ferredoxin (reduced form 4:2) + H+ + Nicotinamide adenine dinucleotide - reduced + 2 Nicotinamide adenine dinucleotide phosphate <=> Ferredoxin (oxidized form 4:2) + Nicotinamide adenine dinucleotide + 2 Nicotinamide adenine dinucleotide phosphate - reduced in the cytosol. Ferredoxin : nadp reductase, encoded by CLJU_RS18335.
- Ferredoxin (reduced form 4:2) [cytosol] + 3 H+ [cytosol] + Nicotinamide adenine dinucleotide [cytosol] <=> Ferredoxin (oxidized form 4:2) [cytosol] + 2 H+ [extracellular space] + Nicotinamide adenine dinucleotide - reduced [cytosol]. Ferredoxin:NAD oxidoreductase ( 2 protons traslocation), encoded by CLJU_RS05590 and CLJU_RS05595 and CLJU_RS05570 and CLJU_RS05575 and CLJU_RS05585 and CLJU_RS05580.
- L-Serine + 5,6,7,8-Tetrahydrofolate <=> Glycine + H2O + 5,10-Methylenetetrahydrofolate in the cytosol. Glycine hydroxymethyltransferase, reversible (EC 2.1.2.1), encoded by CLJU_RS05640.
- DUMP + 5,10-Methylenetetrahydrofolate => 7,8-Dihydrofolate + DTMP in the cytosol. Thymidylate synthase (EC 2.1.1.45), no gene assigned.
- ATP + DTMP <=> ADP + DTDP in the cytosol. DTMP kinase (EC 2.7.4.13, 2.7.4.12, 2.7.4.9), encoded by CLJU_RS00680.
- D-Glucarate => 5-Dehydro-4-deoxy-D-glucarate + H2O in the cytosol. Glucarate dehydratase (EC 4.2.1.40), encoded by CLJU_RS13910 or gudD [CLJU_RS13895].
- D-Galactarate => 5-Dehydro-4-deoxy-D-glucarate + H2O in the cytosol. Galactarate dehydratase (EC 4.2.1.42), encoded by garD [CLJU_RS13880].
- D-Lactate + Nicotinamide adenine dinucleotide <=> H+ + Nicotinamide adenine dinucleotide - reduced + Pyruvate in the cytosol. D-lactate dehydrogenase (EC 1.1.1.28), encoded by CLJU_RS15865.
- ATP + Pyridoxine => ADP + H+ + Pyridoxine 5'-phosphate in the cytosol. Pyridoxine kinase (EC 2.7.1.35), no gene assigned.
- 16 ATP + 4 Ferredoxin (reduced form 4:2) + 16 H2O + Nitrogen => 16 ADP + 4 Ferredoxin (oxidized form 4:2) + Hydrogen + 6 H+ + 2 Ammonium + 16 Phosphate in the cytosol. Nitrogenase, encoded by (CLJU_RS11565 or CLJU_RS02415) and (nifH [CLJU_RS02400] or nifH [CLJU_RS11570]) and (CLJU_RS02420 or CLJU_RS11560).
- H+ + Precorrin 8 => Hydrogenobyrinate in the cytosol. Precorrin-8X methylmutase (EC 5.4.99.61), encoded by cbiC [CLJU_RS15735].
- Phosphate + Propanoyl-CoA => Coenzyme A + Propanoyl phosphate in the cytosol. Phosphate acetyltransferase (EC 2.3.1.8, 2.3.1.222), encoded by CLJU_RS06260.
- ADP + Propanoyl phosphate <=> ATP + Propionate (n-C3:0) in the cytosol. Propionate kinase (EC 2.7.2.15), encoded by CLJU_RS06265.
- GDP + Reduced thioredoxin => DGDP + H2O + Oxidized thioredoxin in the cytosol. Ribonucleoside-diphosphate reductase (GDP) (EC 1.17.4.1), encoded by CLJU_RS03365.
- Reduced thioredoxin + UDP => DUDP + H2O + Oxidized thioredoxin in the cytosol. Ribonucleoside-diphosphate reductase (UDP) (EC 1.17.4.1), encoded by CLJU_RS03365.
- GTP + Reduced thioredoxin => DGTP + H2O + Oxidized thioredoxin in the cytosol. Ribonucleoside triphosphate reductase  GTP (EC 1.17.4.2), encoded by CLJU_RS00895.
- CTP + Reduced thioredoxin => DCTP + H2O + Oxidized thioredoxin in the cytosol. Ribonucleoside triphosphate reductase  CTP (EC 1.17.4.2), encoded by CLJU_RS00895.
- Reduced thioredoxin + UTP => DUTP + H2O + Oxidized thioredoxin in the cytosol. Ribonucleoside triphosphate reductase  UTP (EC 1.17.4.2), encoded by CLJU_RS00895.
- ATP + Reduced thioredoxin => DATP + H2O + Oxidized thioredoxin in the cytosol. Ribonucleoside triphosphate reductase  ATP (EC 1.17.4.2), encoded by CLJU_RS00895.
- DATP + GMP <=> DADP + GDP in the cytosol. Guanylate kinase  GMPdATP (EC 2.7.4.8), encoded by CLJU_RS06145.
- 2 H+ + 2 Superoxide anion => Hydrogen peroxide + O2 in the cytosol. Superoxide dismutase (EC 1.15.1.1), encoded by CLJU_RS14690.
- ATP [cytosol] + H2O [cytosol] + Phosphate [extracellular space] => ADP [cytosol] + H+ [cytosol] + 2 Phosphate [cytosol]. Phosphate transport via ABC system (EC 3.6.3.27), encoded by pstB [CLJU_RS06095].
- 3 Ferredoxin (reduced form 4:2) + 8 H+ + Sulfite => 3 Ferredoxin (oxidized form 4:2) + 3 H2O + Hydrogen sulfide in the cytosol. Sulfite reductase (ferredoxin dependent), encoded by CLJU_RS12550 and CLJU_RS12555.
- H2O + Diphosphate => H+ + 2 Phosphate in the cytosol. Inorganic diphosphatase (EC 3.6.1.1), encoded by CLJU_RS05135.
- H2O + Thiamin => 4-Amino-5-hydroxymethyl-2-methylpyrimidine + 4-Methyl-5-(2-hydroxyethyl)-thiazole + H+ in the cytosol. Thiaminase (EC 3.5.99.2), encoded by CLJU_RS12520.
- Deoxyadenosine + H2O + H+ => Deoxyinosine + Ammonium in the cytosol. Deoxyadenosine deaminase (EC 3.5.4.4), encoded by CLJU_RS13960.
- UDPgalactose => UDP-D-galacto-1,4-furanose in the cytosol. UDPgalactopyranose mutase (EC 5.4.99.9), encoded by CLJU_RS16525.
- ADP [cytosol] + 4 H+ [extracellular space] + Phosphate [cytosol] <=> ATP [cytosol] + H2O [cytosol] + 3 H+ [cytosol]. ATP synthase (four protons for one ATP) (EC 3.6.3.14), encoded by (CLJU_RS01160 and CLJU_RS01165 and CLJU_RS01170) and (CLJU_RS01175 and CLJU_RS01180 and CLJU_RS01185 and CLJU_RS01190 and atpC [CLJU_RS01195]) and CLJU_RS01155.
- D-Glucose <=> D-Fructose in the cytosol. Xylose isomerase (EC 5.3.1.5), encoded by CLJU_RS08960.

Genes: CLJU_RS19875, CLJU_RS16355, CLJU_RS13960, CLJU_RS04120, CLJU_RS12255, CLJU_RS19680, CLJU_RS11425, CLJU_RS08755, CLJU_RS08905, CLJU_RS10470, CLJU_c21800, CLJU_RS19395, CLJU_RS00320, CLJU_RS10830, CLJU_RS18335, CLJU_RS06145, CLJU_RS05640, CLJU_RS13910, gudD, garD, CLJU_RS03595, CLJU_RS00680, CLJU_RS15865, CLJU_RS11565, CLJU_RS02415, nifH, CLJU_RS02420, CLJU_RS11560, cbiC, CLJU_RS10190, CLJU_RS06260, CLJU_RS03365, CLJU_RS00895, CLJU_RS05590, CLJU_RS05595, CLJU_RS05570, CLJU_RS05575, CLJU_RS05585, CLJU_RS05580, CLJU_RS14690, pstB, CLJU_RS12550, CLJU_RS12555, CLJU_RS05135, CLJU_RS12520, CLJU_RS06265, CLJU_RS16525, CLJU_RS08920, CLJU_RS01160, CLJU_RS01165, CLJU_RS01170, CLJU_RS01175, CLJU_RS01180, CLJU_RS01185, CLJU_RS01190, atpC, CLJU_RS01155, CLJU_RS07410, CLJU_RS08960